Ortholog: protein JBTS26
KEGG ortholog K22858
Symbol: JBTS26

[Diseases]
- Joubert syndrome and related disorders (H00530)

[Functional classification]
- KEGG Orthology (KO) > Brite Hierarchies > Protein families: signaling and cellular processes > Cilium and associated proteins
- Cilium and associated proteins > Other cilia and associated proteins > Other cilium assembly proteins

[Genes in model organisms]
- Homo sapiens (human): KATNIP
- Mus musculus (house mouse): Katnip
- Caenorhabditis elegans (nematode): K04F10.2
- Rattus norvegicus (rat): Katnip
- Danio rerio (zebrafish): katnip

[References]
- Sanders AA et al. KIAA0556 is a novel ciliary basal body component mutated in Joubert syndrome. Genome Biol 16:293 (2015) doi:10.1186/s13059-015-0858-z
